AQY3 (SGD:S000001840)
GO-CAM causal activity model. Organism: Saccharomyces cerevisiae S288C.

Annotated activities:
- AQY3 has glycerol channel activity [PMID 12832087]
- AQY3 acts in transmembrane transport [PMID 12832087]
Other statements:
- AQY3 (located in cell periphery) [PMID 26928762]